A KEGG ortholog group

[Pathways]
Apoptosis - fly (map04214)

Name of this ortholog: IAP-inhibitory protein Sickle
KEGG ortholog K20019
Symbol: SKL

[Genes in model organisms]
Drosophila melanogaster (fruit fly): skl

[References]
Wing JP et al. Drosophila sickle is a novel grim-reaper cell death activator. Curr Biol 12:131-5 (2002) PMID:11818064
